Left side:
- 5-formyl-3-hydroxy-2-methylpyridine-4-carboxylate: CHEBI:140633; formula C8H6NO4, charge -1; SMILES Cc1ncc(C=O)c(C(=O)[O-])c1O
- NADH [NADH(2−)]: CHEBI:57945; formula C21H27N7O14P2, charge -2; SMILES NC(=O)C1=CN([C@@H]2O[C@H](COP(=O)([O-])OP(=O)([O-])OC[C@H]3O[C@@H](n4cnc5c(N)ncnc54)[C@H](O)[C@@H]3O)[C@@H](O)[C@H]2O)C=CC1
- H(+) [hydron]: CHEBI:15378; formula H, charge 1; SMILES [H+]
Right side:
- 4-pyridoxate: CHEBI:30959; formula C8H8NO4, charge -1; SMILES Cc1ncc(CO)c(C(=O)[O-])c1O
- NAD(+) [NAD(1−)]: CHEBI:57540; formula C21H26N7O14P2, charge -1; SMILES NC(=O)c1ccc[n+]([C@@H]2O[C@H](COP(=O)([O-])OP(=O)([O-])OC[C@H]3O[C@@H](n4cnc5c(N)ncnc54)[C@H](O)[C@@H]3O)[C@@H](O)[C@H]2O)c1
Reaction SMILES (left to right): CC1=NC=C(C=O)C(C(=O)[O-])=C1O.NC(=O)C1=CN([C@@H]2O[C@H](COP(=O)([O-])OP(=O)([O-])OC[C@H]3O[C@@H](N4C=NC5=C4N=CN=C5N)[C@H](O)[C@@H]3O)[C@@H](O)[C@H]2O)C=CC1.[H+]>>CC1=NC=C(CO)C(C(=O)[O-])=C1O.NC(=O)C1=CC=C[N+]([C@@H]2O[C@H](COP(=O)([O-])OP(=O)([O-])OC[C@H]3O[C@@H](N4C=NC5=C4N=CN=C5N)[C@H](O)[C@@H]3O)[C@@H](O)[C@H]2O)=C1
Status: approved, chemically balanced.

Enzymes curated in Swiss-Prot (1 proteins, 1 organisms):
- Mesorhizobium japonicum (strain LMG 29417 / CECT 9101 / MAFF 303099) (Mesorhizobium loti (strain MAFF 303099)): fhmpcd1, 5-formyl-3-hydroxy-2-methylpyridine 4-carboxylate 5-dehydrogenase (Q988C8; physiological direction left-to-right; experimental; PMID:19218190)

Literature: PMID:19218190, PMID:25446130

These participants make up RHEA:63260: 5-formyl-3-hydroxy-2-methylpyridine-4-carboxylate + NADH + H(+) = 4-pyridoxate + NAD(+)
Gene Ontology function: GO:0004022 alcohol dehydrogenase (NAD+) activity
Cross-references: MetaCyc RXN-19622
Specific form of: a primary alcohol + NAD(+) = an aldehyde + NADH + H(+) (RHEA:10736); 4-pyridoxate + A = 5-formyl-3-hydroxy-2-methylpyridine-4-carboxylate + AH2 (RHEA:17085)
